A KEGG ortholog group

This ortholog is DeoR family transcriptional regulator, glycerol-3-phosphate regulon repressor.
KEGG ortholog K02444
Symbol: glpR

[Genes in model organisms]
  Pseudomonas aeruginosa PAO1: PA1490, glpR
